L-Xylonate
KEGG compound C05411
Also called: L-Xylonic acid

Properties:
- Formula: C5H10O6
- Exact mass: 166.0477
- Mol weight: 166.13

Reactions:
- (4R,5S)-4,5,6-Trihydroxy-2,3-dioxohexanoate + H2O <=> L-Xylonate + CO2 (R04515, EC 4.1.1.-)

Pathways:
- Pentose and glucuronate interconversions (map00040)
- Ascorbate and aldarate metabolism (map00053)

Cross-references:
- PubChem: 7777
- NIKKAJI: J2.367.490D
